Organism: Shewanella oneidensis (strain ATCC 700550 / JCM 31522 / CIP 106686 / LMG 19005 / NCIMB 14063 / MR-1)

Sub-pathway: N-acetyl-alpha-D-glucosamine 1-phosphate from alpha-D-glucosamine 6-phosphate (route II)
Step 2 of 2: Bifunctional protein GlmU, gene glmU (SO_4745), UniProt Q8E8C2, EC 2.7.7.23, 2.3.1.157
  alpha-D-glucosamine 1-phosphate + acetyl-CoA = N-acetyl-alpha-D-glucosamine 1-phosphate + CoA + H(+) [RHEA:13725]
  N-acetyl-alpha-D-glucosamine 1-phosphate + UTP + H(+) = UDP-N-acetyl-alpha-D-glucosamine + diphosphate [RHEA:13509]
  Cofactors: Mg(2+)
  Location: Cytoplasm
  Function: Catalyzes the last two sequential reactions in the de novo biosynthetic pathway for UDP-N-acetylglucosamine (UDP-GlcNAc). The C-terminal domain catalyzes the transfer of acetyl group from acetyl coenzyme A to glucosamine-1-phosphate (GlcN-1-P) to produce N-acetylglucosamine-1-phosphate (GlcNAc-1-P), which is converted into UDP-GlcNAc by the transfer of uridine 5-monophosphate (from uridine 5-triphosphate), a reaction catalyzed by the N-terminal domain.
  Evidence for the pathway: by sequence model

Sub-pathway: UDP-N-acetyl-alpha-D-glucosamine from N-acetyl-alpha-D-glucosamine 1-phosphate
Step 1 of 1: Bifunctional protein GlmU, gene glmU (SO_4745), UniProt Q8E8C2, EC 2.7.7.23, 2.3.1.157
  alpha-D-glucosamine 1-phosphate + acetyl-CoA = N-acetyl-alpha-D-glucosamine 1-phosphate + CoA + H(+) [RHEA:13725]
  N-acetyl-alpha-D-glucosamine 1-phosphate + UTP + H(+) = UDP-N-acetyl-alpha-D-glucosamine + diphosphate [RHEA:13509]
  Cofactors: Mg(2+)
  Location: Cytoplasm
  Function: Catalyzes the last two sequential reactions in the de novo biosynthetic pathway for UDP-N-acetylglucosamine (UDP-GlcNAc). The C-terminal domain catalyzes the transfer of acetyl group from acetyl coenzyme A to glucosamine-1-phosphate (GlcN-1-P) to produce N-acetylglucosamine-1-phosphate (GlcNAc-1-P), which is converted into UDP-GlcNAc by the transfer of uridine 5-monophosphate (from uridine 5-triphosphate), a reaction catalyzed by the N-terminal domain.
  Evidence for the pathway: by sequence model

Pathway: UDP-N-acetyl-alpha-D-glucosamine biosynthesis (nucleotide-sugar biosynthesis) in Shewanella oneidensis (strain ATCC 700550 / JCM 31522 / CIP 106686 / LMG 19005 / NCIMB 14063 / MR-1).
